C14orf139 (chromosome 14 open reading frame 139)
Signalling relations curated in SPIKE. Organism: Homo sapiens.

Interacts with: ATG4B (IP) [PMID 16169070]; LUC7L2 (IP) [PMID 16169070]; KBTBD7 (IP) [PMID 16169070]; SQSTM1 (IP) [PMID 16169070]